EC 3.2.1.113: mannosyl-oligosaccharide 1,2-alpha-mannosidase (BRENDA) (part 2 of 3)
Reaction: Hydrolysis of the terminal (1->2)-linked alpha-D-mannose residues in the oligo-mannose oligosaccharide Man9(GlcNAc)2

Bause E.;Bieberich E.;Rolfs A.;Volker C.;Schmidt B. Molecular cloning and primary structure of Man9-mannosidase from human kidney (1993), Eur. J. Biochem., 217, 535-40.
Organisms: Homo sapiens
Localisation: endoplasmic reticulum
Source tissue: kidney
Post-translational modification: glycoprotein (three potential N-glycosylation sites, one of which is used)
Subunits: x * 71000, deduced from gene sequence, type-II transmembrane protein
Molecular weight: 71000 Da (x * 71000, deduced from gene sequence, type-II transmembrane protein)

Tatara, Y.; Yoshida, T.; Ichishima, E. A single free cysteine residue and disulfide bond contribute to the thermostability of Aspergillus saitoi 1,2-alpha-mannosidase (2005), Biosci. Biotechnol. Biochem., 69, 2101-2108.
Organisms: Aspergillus phoenicis
Substrates and products: 1,2-alpha-mannobiose + H2O -> D-mannose; Manalpha(1,2)Man-O-Me + H2O -> ?
KM: 0.296 mM for Manalpha(1,2)Man-O-Me (pH 5.0, 30°C, mutant enzyme C334A); 0.719 mM for Manalpha(1,2)Man-O-Me (pH 5.0, 30°C, mutant enzyme C443A); 0.719 mM for Manalpha(1,2)Man-O-Me (pH 5.0, 30°C, wild-type enzyme); 0.78 mM for Manalpha(1,2)Man-O-Me (pH 5.0, 30°C, mutant enzyme C363A)
kcat: 3.87 s-1 for Manalpha(1,2)Man-O-Me (pH 5.0, 30°C, mutant enzyme C334A); 6.67 s-1 for Manalpha(1,2)Man-O-Me (pH 5.0, 30°C, mutant enzyme C443A); 8.51 s-1 for Manalpha(1,2)Man-O-Me (pH 5.0, 30°C, wild-type enzyme); 9.48 s-1 for Manalpha(1,2)Man-O-Me (pH 5.0, 30°C, mutant enzyme C363A)
Variants: C334A (Tm-value of mutant enzyme is 49.6°C compared to 55.8°C for the wild-type enzyme. Km-value is 2.4fold lower than wild-type value, turnover-number is 2.2fold lower than wild-type value); C363A (Tm-value of mutant enzyme is 49.6°C compared to 55.8°C for the wild-type enzyme. Km-value is 1.1fold higher than wild-type value, turnover-number is 1.1fold lower than wild-type value); C443A (Tm-value of mutant enzyme is 51.9°C compared to 55.8°C for the wild-type enzyme. Km-value is identical to wild-type value, turnover-number is 1.3fold lower than wild-type value); C443D (relative activity is less than 50% of wild-tzype activity); C443G (Tm-value of mutant enzyme is 50.2°C compared to 55.8°C for the wild-type enzyme); C443L (relative activity is less than 50% of wild-tzype activity); C443M (relative activity is less than 50% of wild-tzype activity); C443S (Tm-value of mutant enzyme is 50.0°C compared to 55.8°C for the wild-type enzyme); C443T (Tm-value of mutant enzyme is 52.8°C compared to 55.8°C for the wild-type enzyme); C443V (relative activity is less than 50% of wild-tzype activity)
Thermal stability: 50 °C (Tm-value of mutant enzyme C443G, C334A, C363A and C443S); 52 °C (Tm-value of mutant enzyme C443A); 53 °C (Tm-value of mutant enzyme C443T); 56 °C (Tm-value of wild-type enzyme)

Akao, T.; Yamaguchi, M.; Yahara, A.; Yoshiuchi, K.; Fujita, H.; Yamada, O.; Akita, O.; Ohmachi, T.; Asada, Y.; Yoshida, T. Cloning and expression of 1,2-alpha-mannosidase gene (fmanIB) from filamentous fungus Aspergillus oryzae: in vivo visualization of the FmanIBp-GFP fusion protein (2006), Biosci. Biotechnol. Biochem., 70, 471-479.
Organisms: Aspergillus oryzae
Substrates and products: 1,2-alpha-D-mannobiose + H2O -> D-mannose; Manalpha(1-2)Manalpha(1-6)(Manalpha(1-2)Manalpha(1-3))Manalpha(1-6)Manalpha(1-2)Manalpha(1-2)Manalpha(1-3)Manbeta(1-4)GlcNAc + 4 H2O -> (Man)5GlcNAc + 4 D-mannose; no activity with p-nitrophenyl-alpha-mannoside, Manalpha(1-3)Man-OMe or Manalpha(1-6)Man-OMe
Metals and ions: Ca2+ (10 mM, completely recovers activity after treatment with EDTA); Mg2+ (10 mM, recovers activity to 43% after treatment with EDTA)
Inhibitors (-): 1-deoxymannojirimycin (0.2 mM, 50% inhibition); EDTA (enzyme loses 96% activity after dialysis in 50 mM PIPES buffer, pH 6.0, containing 2 mM EDTA. Addition of 10 mM Ca2+ recovers activity to 100%, addition of 10 mM Mg2+ recovers activity to 43%); kifunensine (0.0015 mM, 50% inhibition)
Localisation: extracellular (with strain 22A1, the ratio of intracellular to extracellular 1,2-alpha-mannosidase activity is about 4:1); intracellular (with strain 22A1, the ratio of intracellular to extracellular 1,2-alpha-mannosidase activity is about 4:1)
Source tissue: culture supernatant
Post-translational modification: glycoprotein
Subunits: x * 67000, SDS-PAGE
Molecular weight: 67000 Da (x * 67000, SDS-PAGE)
pH optimum: 5.5 (hydrolysis of 1,2-alpha-mannobiose)
Temperature optimum: 45 °C (hydrolysis of 1,2-alpha-mannobiose)
Temperature range: 45-60 °C (45°C: optimum, 60°C: 60% of maximal activity, 65°C: 14% of maximal activity, hydrolysis of 1,2-alpha-mannobiose)
Cloning: expression by an Aspergillus host
Names used: FmanIBp

Tempel, W.; Karaveg, K.; Liu, Z.J.; Rose, J.; Wang, B.C.; Moremen, K.W. Structure of mouse Golgi alpha-mannosidase IA reveals the molecular basis for substrate specificity among class 1 (family 47 glycosylhydrolase) alpha1,2-mannosidases (2004), J. Biol. Chem., 279, 29774-29786.
Organisms: Mus musculus
Protein: Man1a1 (P45700) (recombinant)
Metals and ions: Ca2+ (the enzyme assumes an (alphaalpha)7 barrel structure with a Ca2+ ion coordinated at the bas of the barrel)
Localisation: Golgi apparatus
Crystal structure: hanging drop vapor diffusion method, 15 A resolution
Names used: alpha1,2-mannosidase

Lobsanov, Y.D.; Yoshida, T.; Desmet, T.; Nerinckx, W.; Yip, P.; Claeyssens, M.; Herscovics, A.; Howell, P.L. Modulation of activity by Arg407: structure of a fungal alpha-1,2-mannosidase in complex with a substrate analogue (2008), Acta Crystallogr. Sect. D, 64, 227-236.
Organisms: Penicillium citrinum
Protein: MSDC (P31723)
Inhibitors (-): methyl-alpha-D-lyxopyranosyl-(1',2)-alpha-D-mannopyranoside (analogue of the minimal disaccharide substrate mannobiose. Cocrystallization and mass spectrometry data suggest that when methyl-alpha-D-lyxopyranosyl-(1',2)-alpha-D-mannopyranoside is incubated with the mannosidase for long periods of time it is cleaved and that methyl-alpha-D-lyxopyranosyl-(1',2)-alpha-D-mannopyranoside behaves as a substrate); comparison with 1-deoxymannojirimycin and kifunensine
Ki: 0.6 mM for methyl-alpha-D-lyxopyranosyl-(1',2)-alpha-D-mannopyranoside
Subunits: monomer
Crystal structure: crystals of both the native protein and the protein-inhibitor complex. Superimpositions are performed with LSQMAN. Comparison with human alpha-1,2-mannosidasethiodisaccharide complex; in complex with the substrate analogue methyl-alpha-D-lyxopyranosyl-(1',2)-alpha-D-mannopyranoside, to 1.95 A resolution. The intact disaccharide spans the ?1/+1 subsites, with the D-lyxoside ring in the -1 subsite in the 1C4 chair conformation.The absence of the C5' hydroxymethyl group on the D-lyxoside moiety results in the side chain of Arg407 adopting two alternative conformations, the minor one interacting with Asp375 and the major one interacting with both the D-lyxoside and the catalytic base Glu409, thus disrupting its function
Cloning: DNA of the Penicillium citrinum alpha-1,2 mannosidase gene lacking the signal sequence is cloned downstream of the Aspergillus amylase promoter and of the aspergillopepsin signal sequence. The resulting fungal expression vector pTAPM1 is transfected into Aspergillus oryzae strain MS2
Purification: recombinant alpha-1,2-mannosidase is purified from the medium by chromatography on CM-Toyopearl 650M after ammonium sulfate precipitation
Names used: alpha-1,2-mannosidase; fungal alpha-1,2-mannosidase

Lunetta, J.M.; Simmons, K.A.; Johnson, S.M.; Pappagianis, D. Molecular cloning and expression of a cDNA encoding a Coccidioides posadasii 1,2-alpha-mannosidase identified in the coccidioidal T27K vaccine by immunoproteomic methods (2007), Ann. N. Y. Acad. Sci., 1111, 164-180.
Organisms: Coccidioides posadasii
Protein: AMN1 (Q3HYC1) (very similar (> 60%) to other fungal 1,2-alpha-mannosidases; silveira strain, formerly known as the non-California Coccidioides immitis)
Substrates and products: methyl 2-O-alpha-D-mannopyranosyl-alpha-D-mannopyranoside + H2O -> ? + D-mannose (used in a spectrophotometric assay)
Inhibitors (-): deoxymannojirimycin hydrochloride (inhibitor at a final concentration of 0.5 mM, reduces the activity by 80%)
Source tissue: detected in the coccidioidal T27K vaccine
Molecular weight: 56920 Da (theoretical molecular weight. SDS-PAGE, Western blot analysis. A highly purified fraction is obtained after FPLC)
pI: 4.84
Cloning: expressed in TOP10 chemically competent Escherichia coli cells
Purification: protein identification by tandem mass spectrometry. Gel filtration
Names used: 1,2-alpha-mannosidase

Lu, Y.; Xu, Y.Y.; Fan, K.Y.; Shen, Z.H. 1-Deoxymannojirimycin, the alpha1,2-mannosidase inhibitor, induced cellular endoplasmic reticulum stress in human hepatocarcinoma cell 7721 (2006), Biochem. Biophys. Res. Commun., 344, 221-225.
Organisms: Homo sapiens
Inhibitors (-): 1-deoxymannojirimycin (mannose analogue, specific inhibitor of alpha1,2-mannosidase. Focus on the effect of blocking alpha-mannosidases I in human hepatocarcinoma 7721 cells concerning with endoplasmic reticulum stress. Observed that 1-deoxymannojirimycin can also be a radical stimulus in inducing endoplasmic reticulum stress)
Localisation: endoplasmic reticulum; Golgi apparatus
Source tissue: H-7721 cell
Application: drug development (development of anti-cancer therapies)
Names used: alpha1,2-mannosidase

Tremblay, L.O.; Nagy Kovacs, E.; Daniels, E.; Wong, N.K.; Sutton-Smith, M.; Morris, H.R.; Dell, A.; Marcinkiewicz, E.; Seidah, N.G.; McKerlie, C.; Herscovics, A. Respiratory distress and neonatal lethality in mice lacking Golgi alpha1,2-mannosidase IB involved in N-glycan maturation (2007), J. Biol. Chem., 282, 2558-2566.
Organisms: Mus musculus
Protein: Man1a2 (P39098), Man1a1 (P45700) (Man1a2 (P39098): Golgi alpha1,2-mannosidase IB; Man1a1 (P45700): Golgi alpha1,2-mannosidase IA)
Localisation: Golgi apparatus
Source tissue: central nervous system (In situ hybridization shows high levels of alpha1,2-mannosidase IB); cerebellum (levels of Golgi alpha1,2-mannosidase IC are similar in most tissues, with the exception of placenta and liver); gut (In situ hybridization shows high levels of alpha1,2-mannosidase IA); gut (In situ hybridization shows high levels of alpha1,2-mannosidase IB); intestine (Golgi alpha1,2-mannosidase IA); kidney (Golgi alpha1,2-mannosidase IA); kidney (In situ hybridization shows high levels of alpha1,2-mannosidase IB); kidney (levels of Golgi alpha1,2-mannosidase IC are similar in most tissues, with the exception of placenta and liver); liver (Golgi alpha1,2-mannosidase IA); liver (In situ hybridization shows high levels of alpha1,2-mannosidase IA); lung (Golgi alpha1,2-mannosidase I displays distinct developmental and tissue-specific expression. Expression of Golgi alpha 1,2-mannosidases (IA, IB, IC) investigated by Nothern blot analysis and in situ hybridization); lung (Golgi alpha1,2-mannosidase I displays distinct developmental and tissue-specific expression. Expression of Golgi alpha 1,2-mannosidases (IA, IB, IC) investigated by Nothern blot analysis and in situ hybridization. In situ hybridization shows high levels of alpha1,2-mannosidase IB); lung (Golgi alpha1,2-mannosidase I displays distinct developmental and tissue-specific expression. Expression of Golgi alpha 1,2-mannosidases (IA, IB, IC) investigated by Nothern blot analysis and in situ hydridization); placenta (Golgi alpha1,2-mannosidase IA); placenta (Golgi alpha1,2-mannosidase IB); spleen (Golgi alpha1,2-mannosidase IA); spleen (In situ hybridization shows high levels of alpha1,2-mannosidase IB); stomach (Golgi alpha1,2-mannosidase IA); testis (Golgi alpha1,2-mannosidase IB); thymus (Golgi alpha1,2-mannosidase IA); thymus (In situ hybridization shows high levels of alpha1,2-mannosidase IA); thymus (In situ hybridization shows high levels of alpha1,2-mannosidase IB, Golgi alpha1,2-mannosidase IB); uterus (Golgi alpha1,2-mannosidase IA); uterus (Golgi alpha1,2-mannosidase IB)
Variants: alpha1,2-mannosidase IB null mice (-/-). Null mice with normal gross appearance at birth, but they display respiratory distress and die within a few hours with evident lung hemorrhage. Demonstrates the specific role of Golgi alpha1,2-mannosidase IB in pulmonary function and development. Histological comparison of lungs from wild type (+/+) and alpha1,2-mannosidase IB null mice (-/-)
Names used: Golgi alpha1,2-mannosidase IA; Golgi alpha1,2-mannosidase IB; Golgi alpha1,2-mannosidase IC

Mast, S.W.; Moremen, K.W. Family 47 alpha-mannosidases in N-glycan processing (2006), Methods Enzymol., 415, 31-46.
Organisms: Mus musculus
Protein: Man1a1 (P45700)
Substrates and products: alpha-D-mannopyranosyl-(1,2)-alpha-D-mannopyranosyl-(1,2)-alpha-D-mannopyranosyl-(1,3)-[alpha-D-mannopyranosyl-(1,3)-[alpha-D-mannopyranosyl-(1,2)-alpha-D-mannopyranosyl-(1,6)]-alpha-D-mannopyranosyl-(1,6)]-beta-D-mannopyranosyl-(1,4)-2-(acetylamino)-2-deoxy-beta-D-glucopyranosyl-(1,4)-2-(acetylamino)-2-deoxy-beta-D-glucopyranose + H2O -> alpha-D-mannopyranosyl-(1,3)-[alpha-D-mannopyranosyl-(1,3)-[alpha-D-mannopyranosyl-(1,6)]-alpha-D-mannopyranosyl-(1,6)]-beta-D-mannopyranosyl-(1,4)-2-(acetylamino)-2-deoxy-beta-D-glucopyranosyl-(1,4)-2-(acetylamino)-2-deoxy-beta-D-glucopyranose + D-mannose
Localisation: Golgi apparatus
Post-translational modification: glycoprotein
Cloning: expressed in Pichia pastoris
Names used: alpha-mannosidase (Class 1 mannosidases, CAZy GH family 47); GolgiManI

Saint-Jore-Dupas, C.; Nebenfuehr, A.; Boulaflous, A.; Follet-Gueye, M.L.; Plasson, C.; Hawes, C.; Driouich, A.; Faye, L.; Gomord, V. Plant N-glycan processing enzymes employ different targeting mechanisms for their spatial arrangement along the secretory pathway (2006), Plant Cell, 18, 3182-3200.
Organisms: Arabidopsis thaliana, Nicotiana tabacum, Solanum lycopersicum, Glycine max
Protein: Man1 (Q9SEH8) [Glycine max]
Substrates and products: alpha-D-mannopyranosyl-(1,2)-alpha-D-mannopyranosyl-(1,2)-alpha-D-mannopyranosyl-(1,3)-[alpha-D-mannopyranosyl-(1,2)-alpha-D-mannopyranosyl-(1,3)-[alpha-D-mannopyranosyl-(1,2)-alpha-D-mannopyranosyl-(1,6)]-alpha-D-mannopyranosyl-(1,6)]-beta-D-mannopyranosyl-(1,4)-2-(acetylamino)-2-deoxy-beta-D-glucopyranosyl-(1,4)-2-(acetylamino)-2-deoxy-beta-D-glucopyranose + 4 H2O -> alpha-D-mannopyranosyl-(1,3)-[alpha-D-mannopyranosyl-(1,3)-[alpha-D-mannopyranosyl-(1,6)]-alpha-D-mannopyranosyl-(1,6)]-beta-D-mannopyranosyl-(1,4)-2-(acetylamino)-2-deoxy-beta-D-glucopyranosyl-(1,4)-2-(acetylamino)-2-deoxy-beta-D-glucopyranose + 4 D-mannose [Nicotiana tabacum, Arabidopsis thaliana, Solanum lycopersicum, Glycine max]
Inhibitors (-): cycloheximide, protein synthesis inhibitor. After a 2 h treatment with the protein synthesis inhibitor cycloheximide, ER and Golgi labeling observed with ManI-GFP fusion remains unchanged, showing that the steady state localization of ManI-GFP is the Golgi and the ER [Nicotiana tabacum]
Localisation: endoplasmic reticulum [Nicotiana tabacum, Arabidopsis thaliana, Solanum lycopersicum, Glycine max]; Golgi apparatus (different fusion proteins analyzed to determine if the portion of ManI located in the Golgi lumen plays a role in the targeting of this glycosidase to the Golgi and the ER membranes) [Nicotiana tabacum, Arabidopsis thaliana, Solanum lycopersicum, Glycine max]
Source tissue: TBY-2 cell [Nicotiana tabacum]
Variants: ManI fusion constructs are derived from the full-length GFP fusion [Nicotiana tabacum, Arabidopsis thaliana, Solanum lycopersicum, Glycine max]
Cloning: GFP-fusions are transferred into Agrobacterium tumefaciens by heat shock [Nicotiana tabacum, Arabidopsis thaliana, Glycine max]
Names used: alpha-1,2 mannosidase I [Nicotiana tabacum, Arabidopsis thaliana, Solanum lycopersicum, Glycine max]; ManI [Nicotiana tabacum, Arabidopsis thaliana, Solanum lycopersicum, Glycine max]

Liu, Y.L.; Lu, W.C.; Brummel, T.J.; Yuh, C.H.; Lin, P.T.; Kao, T.Y.; Li, F.Y.; Liao, P.C.; Benzer, S.; Wang, H.D. Reduced Expression of Alpha-1,2-mannosidase I Extends Lifespan in Drosophila melanogaster and Caenorhabditis elegans (2009), Aging Cell, 8, 370-379.
Organisms: Caenorhabditis elegans, Caenorhabditis elegans N2 Bristol, Drosophila melanogaster
Protein: wild-type, N2 strain [Caenorhabditis elegans, Caenorhabditis elegans N2 Bristol]
Localisation: endoplasmic reticulum [Drosophila melanogaster, Caenorhabditis elegans]; Golgi apparatus [Drosophila melanogaster]; lysosome [Drosophila melanogaster, Caenorhabditis elegans]
Variants: EP1130 (enzyme expression reduced) [Drosophila melanogaster]; EP1588 (enzyme expression reduced) [Drosophila melanogaster]; EP1628 (enzyme expression reduced) [Drosophila melanogaster]; EP982 (enzyme expression reduced) [Drosophila melanogaster]
Names used: alpha-1,2-mannosidaseI [Drosophila melanogaster, Caenorhabditis elegans]; D2030.1 [Caenorhabditis elegans]; Mas1 [Drosophila melanogaster, Caenorhabditis elegans]

Kajiura, H.; Koiwa, H.; Nakazawa, Y.; Okazawa, A.; Kobayashi, A.; Seki, T.; Fujiyama, K. Two Arabidopsis thaliana Golgi alpha-mannosidase I enzymes are responsible for plant N-glycan maturation (2010), Glycobiology, 20, 235-247.
Organisms: Arabidopsis thaliana
Substrates and products: Man8GlcNAc2 + H2O -> Man5GlcNAc2 + D-mannose; Man9GlcNAc2 + 4 H2O -> Man5GlcNAc2 + 4 D-mannose; Manalpha(1-2)Manalpha(1-2)Manalpha(1-3)[Manalpha(1-2)Manalpha(1-3)[Manalpha(1-2)Manalpha(1-6)]Manalpha(1-6)]Manbeta(1-4)GlcNACbeta(1-4)GlcNAc + H2O -> Manalpha(1-3)[Manalpha(1-3)[Manalpha(1-6)]Manalpha(1-6)]Manbeta(1-4)GlcNACbeta(1-4)GlcNAc + 4 D-mannose; Manalpha(1-2)Manalpha(1-2)Manalpha(1-3)[Manalpha(1-2)Manalpha(1-6)[Manalpha(1-3)]Manalpha(1-6)]Manbeta(1-4)GlcNAcbeta(1-4)GlcNAc + H2O -> Manalpha(1-3)[Manalpha(1-3)[Manalpha(1-6)]Manalpha(1-6)]Manbeta(1-4)GlcNACbeta(1-4)GlcNAc + 3 D-mannose
Metals and ions: Ca2+ (required for activity, isozyme MANIa shows 450% relative activity at 15 mM Ca2+, isozyme MANIb shows 600% relative activity at 15 mM Ca2+); Co2+, Cu2+, Mg2+, Mn2+, and Zn2+ have no effect on activity
Inhibitors (-): 1-deoxymannojirimycin (isozyme MANIa shows 20% residual activity at 0.1 mM 1-deoxymannojirimycin, isozyme MANIb shows 45% residual activity at 0.1 mM 1-deoxymannojirimycin); EDTA (isozyme MANIa shows 20% residual activity at 1 mM EDTA, isozyme MANIb shows 35% residual activity at 1 mM EDTA, isozyme MANIb activity in the presence of 1 mM EDTA is restored by the addition of Ca2+); not inhibited by swainsonine
Function: physiological function (either isozyme MANIa or MANIb can function as the Golgi alpha-mannosidase I that produces the Man5GlcNAc2 N-glycan structure necessary for complex N-glycan synthesis)
Localisation: Golgi apparatus
Molecular weight: 60000 Da (His-tagged isozymes MANIa and MANIb, SDS-PAGE)
pH optimum: 6 (isozyme MANIb); 7 (isozyme MANIa)
Temperature optimum: 25 °C (isozymes MANIa and MANIb)
pH stability: 4.5-6.5 (isozyme MANIb); 5-10 (isozyme MANIa)
Thermal stability: 25 °C (isozymes MANIa and MANIb are relatively stable at lower temperature and still retain 50% of their original activities after incubation at 25°C for 1 h and show a significant decrease of activities at higher temperatures with 10% activity at 30°C)
Cloning: expressed in Sf9 cells as insoluble forms and in Escherichia coli as soluble forms
Purification: Co2+-affinity column chromatography
Names used: Golgi alpha-mannosidase I; ManI; MANIa (isozyme); MANIb (isozyme)

Chen, H.L.; Li, C.F.; Grigorian, A.; Tian, W.; Demetriou, M. T cell receptor signaling co-regulates multiple Golgi genes to enhance N-glycan branching (2009), J. Biol. Chem., 284, 32454-32461.
Organisms: Homo sapiens
Function: metabolism (part of N-glycan pathway)
Expression: up-regulated (increased expression after anti-CD3 stimulation); up-regulated (T cell receptor signaling enhances mRNA levels of MIa,b,c)
Source tissue: JURKAT cell; PBMC cell line
Names used: alpha1-2-mannosidase I; Golgi alpha1,2-mannosidase I; Golgi alpha1,2-mannosidase II; MIa; MIa,b,c; MIb; MIc; MII; MIIx

Long, E.T.; Baker, S.; Oliveira, V.; Sawitzki, B.; Wood, K.J. Alpha-1,2-mannosidase and hence N-glycosylation are required for regulatory T cell migration and allograft tolerance in mice (2010), PLoS ONE, 5, e8894.
Organisms: Mus musculus
Inhibitors (-): deoxymannojirimycin; kifunensine (complete inhibition at 0.04 mM)
Function: malfunction (blocking alpha-1,2-mannosidase in regulatory T cells results in the migration of significantly lower numbers to the peripheral lymph nodes in skin grafted mice following adoptive transfer); physiological function (alpha-1,2-mannosidase function is not required for the suppressive capacity of regulatory T cells in vitro, but influences regulatory T cell adherence in vitro andmigration in vivo)
Expression: up-regulated (alpha-1,2-mannosidase expression increases in CD25+CD4+ regulatory T cells when they encounter alloantigen in vivo)
Source tissue: regulatory T-lymphocyte
Names used: alpha-1-2-mannosidase

Isoyama-Tanaka, J.; Dohi, K.; Misaki, R.; Fujiyama, K. Improved expression and characterization of recombinant human Golgi alpha1,2-mannosidase I isoforms (IA2 and IC) by Escherichia coli (2011), J. Biosci. Bioeng., 112, 14-19.
Organisms: Homo sapiens
Protein: MAN1A2 (O60476), MAN1C1 (Q9NR34)
Substrates and products: Manalpha(1->2)Manalpha(1->2)Manalpha(1->3)[Manalpha(1->2)Manalpha(1->6)[Manalpha(1->2)Manalpha(1->3)]Manalpha(1->6)]Manbeta(1->4)GlcNAcbeta(1->4)GlcNAcbeta-2-pyridylamine + H2O -> Manalpha(1->2)Manalpha(1->3)[Manalpha(1->2)Manalpha(1->6)[Manalpha(1->2)Manalpha(1->3)]Manalpha(1->6)]Manbeta(1->4)GlcNAcbeta(1->4)GlcNAcbeta-2-pyridylamine + D-mannose; Manalpha(1->2)Manalpha(1->3)[Manalpha(1->2)Manalpha(1->6)[Manalpha(1->2)Manalpha(1->3)]Manalpha(1->6)]Manbeta(1->4)GlcNAcbeta(1->4)GlcNAcbeta-2-pyridylamine + H2O -> Manalpha(1->3)[Manalpha(1->2)Manalpha(1->6)[Manalpha(1->2)Manalpha(1->3)]Manalpha(1->6)]Manbeta(1->4)GlcNAcbeta(1->4)GlcNAcbeta-2-pyridylamine + D-mannose; Manalpha(1->3)[Manalpha(1->2)Manalpha(1->6)[Manalpha(1->2)Manalpha(1->3)]Manalpha(1->6)]Manbeta(1->4)GlcNAcbeta(1->4)GlcNAcbeta-2-pyridylamine + H2O -> Manalpha(1->3)[Manalpha(1->6)[Manalpha(1->2)Manalpha(1->3)]Manalpha(1->6)]Manbeta(1->4)GlcNAcbeta(1->4)GlcNAcbeta-2-pyridylamine + D-mannose; Manalpha(1->3)[Manalpha(1->6)[Manalpha(1->2)Manalpha(1->3)]Manalpha(1->6)]Manbeta(1->4)GlcNAcbeta(1->4)GlcNAcbeta-2-pyridylamine + H2O -> Manalpha(1->3)[Manalpha(1->6)[Manalpha(1->3)]Manalpha(1->6)]Manbeta(1->4)GlcNAcbeta(1->4)GlcNAcbeta-2-pyridylamine + D-mannose
Metals and ions: Ca2+ (required for activity. Optimum concentration 1.5 mM or 15 mM. Isoform ManIC is stable in the absence of Ca2+, even though Ca2+ is also effective for activity); Ca2+ (required for activity. Optimum concentration 15 mM. the activity of soform ManIA2 is significantly decreased after incubation at 30°C without Ca2+, which is about 30% compared with the activity of the enzyme after incubation at 5°C. The enzyme activity of ManIA2 increases with increasing Ca2+ concentration until 12 mM); isoform ManIA2 shows no activity in the presence of Co2+, Mn2+, and Cu2+; isoform ManIC shows no activity in the presence of Co2+ and Mn2+; Zn2+ (the activity of isoform ManIC is 94% in the presence of 15 mM Zn2+ and 50% in the presence of 1.5 mM Zn2+ compared with that of the original solution)
Inhibitors (-): 1-deoxymannojirimycin (no activity at 0.01 mM; no activity at 0.01 mM); kifunensine (no activity at 0.01 mM; no activity at 0.01 mM); isoform ManIA2 is not influenced by swainsonine; swainsonine (isoform ManIC shows 86% activity at 0.5 mM swainsonine)
Source tissue: kidney
Subunits: x * 58000, SDS-PAGE
Molecular weight: 58000 Da (x * 58000, SDS-PAGE)
pH optimum: 6-6.5 (isoform ManIC); 6.5-7 (isoform ManIA2)
Temperature optimum: 35 °C (isoform ManIC); 40 °C (isoform ManIA2)
pH stability: 5.5-6 (isoform ManIC is stable (more than 75% activity) in the pH range of 5.5-6.0 at 37°C for 90 min); 6.5-8 (isoform ManIA2 is stable (more than 75% activity) in the pH range of 6.5-8.0 at 37°C for 90 min)
Thermal stability: 20-30 °C (isoform ManIA2 shows more than 75% activity at 30°C in the presence of Ca2+, and more than 75% activity at 20°C in the absence of Ca2+); 40 °C (isoform ManIC shows more than 75% activity at 40°C in the absence and presence of Ca2+)
Cloning: expressed in Escherichia coli JM109 (DE3) cells
Purification: Talon Co2+ affinity resin column chromatography
Names used: Golgi alpha1,2-mannosidase I; ManIA2 (isoform); ManIC (isoform)

Tu, H.C.; Hsiao, Y.C.; Yang, W.Y.; Tsai, S.L.; Lin, H.K.; Liao, C.Y.; Lu, J.W.; Chou, Y.T.; Wang, H.D.; Yuh, C.H. Up-regulation of Golgi alpha-mannosidase IA and down-regulation of Golgi alpha-mannosidase IC activates unfolded protein response during hepatocarcinogenesis (2017), Hepatol. Commun., 1, 230-247 .
Organisms: Homo sapiens
Protein: MAN1A1 (P33908), MAN1C1 (Q9NR34)
Function: malfunction (aberrant regulation of alpha-1,2 mannosidases can result in cancer. MAN1C1 plays a role in tumor suppression in hepatocarcinogenesis. Down-regulation of MAN1C activates unfolded protein response during hepatocarcinogenesis); malfunction (aberrant regulation of alpha-1,2 mannosidases can result in cancer. Upregulation of MAN1A1 activates unfolded protein response during hepatocarcinogenesis); physiological function (key enzyme in N-glycosylation is required for the formation of mature glycoproteins in eukaryotes. MAN1A1 represents an oncogene. Upregulation of MAN1A1 activates unfolded protein response during hepatocarcinogenesis); physiological function (key enzymes in N-glycosylation is required for the formation of mature glycoproteins in eukaryotes. MAN1C1 plays a role in tumor suppression in hepatocarcinogenesis. Down-regulation of MAN1C activates unfolded protein response during hepatocarcinogenesis)
Localisation: Golgi apparatus
Names used: MAN1A1; MAN1C1

Jin, Z.C.; Kitajima, T.; Dong, W.; Huang, Y.F.; Ren, W.W.; Guan, F.; Chiba, Y.; Gao, X.D.; Fujita, M. Genetic disruption of multiple alpha1,2-mannosidases generates mammalian cells producing recombinant proteins with high-mannose-type N-glycans (2018), J. Biol. Chem., 293, 5572-5584 .
Organisms: Homo sapiens
Protein: MAN1A2 (O60476), MAN1A1 (P33908), MAN1B1 (Q9UKM7)
Function: malfunction (in triple KO (MAN1A1, MAN1A2, and MAN1B1) cells, Man9GlcNAc2 and Man8GlcNAc2 are the major N-glycan structures. Knockout of the MAN1A1 or MAN1A2 gene does not change the glycan profiles. Double KO cells (MAN1A1, MAN1A2) displayed increased high-mannose-type and decreased complex-type glycans. The N-glycan structures on recombinant proteins expressed in triple KO cells are simplified and changed from complex types to high-mannose types at the protein level)
Localisation: endoplasmic reticulum; Golgi apparatus
Source tissue: HEK-293 cell
Application: pharmacology (in triple KO (MAN1A1, MAN1A2, and MAN1B1) cells, Man9GlcNAc2 and Man8GlcNAc2 are the major N-glycan structures. The N-glycan structures on recombinant proteins expressed in triple KO cells are simplified and changed from complex types to high-mannose types at the protein level. The triple KO HEK293 cells are suitable for producing recombinant proteins, including lysosomal enzymes with high-mannose-type N-glycans. This approach should accelerate the production of biopharmaceutical proteins with homogenous glycans)
Names used: endoplasmic reticulum mannosidase I; MAN1A1; MAN1A2; MAN1B1

Li, H.; Wang, G.; Yu, Y.; Jian, W.; Zhang, D.; Wang, Y.; Wang, T.; Meng, Y.; Yuan, C.; Zhang, C. alpha-1,2-Mannosidase MAN1C1 inhibits proliferation and invasion of clear cell renal cell carcinoma (2018), J. Cancer, 9, 4618-4626 .
Organisms: Homo sapiens
Protein: MAN1C1 (Q9NR34)
Function: metabolism (overexpression MAN1C1 shows anti-tumor effect by inducing apoptosis. MAN1C1 overexpression remarkably increases the ratio of Bax/Bcl-2 and inhibits epithelial-mesenchymal transition by increasing the expression of E-CA. In addition, the ratio of Bax/Bcl-2 and E-cadherin is increased in MAN1C1 gene overexpression renal cancer cells compared with the control cells)
Source tissue: renal cell carcinoma cell
Cloning: MAN1C1 gene over-expression is used to transfect human renal cancer cell lines 786-O and OS-RC-2
Application: diagnostics (MAN1C1 may be a useful prognostic biomarker and potential therapeutic target in clear cell renal cell carcinoma, with the potential to lead to better outcomes for patients with these poor prognosis malignancies)
Names used: MAN1C1

Liu, C.; Niu, G.; Zhang, H.; Sun, Y.; Sun, S.; Yu, F.; Lu, S.; Yang, Y.; Li, J.; Hong, Z. Trimming of N-glycans by the Golgi-localized alpha-1,2-mannosidases, MNS1 and MNS2, is crucial for maintaining RSW2 protein abundance during salt stress in Arabidopsis (2018), Mol. Plant, 11, 678-690 .
Organisms: Arabidopsis thaliana
Protein: MNS2 (Q8H116), MNS1 (Q9C512) (MNS2 (Q8H116): ecotype Columbia; MNS1 (Q9C512): ecotype Columbia)
Function: malfunction (abolishment of two functionally redundant mannosidases, MNS1 and MNS2, responsible for alpha-1,2-mannose trimming on the A and C branches of plant N-glycans lead to severe root growth inhibition under salt stress conditions in Arabidopsis); physiological function (the enzyme is responsible for alpha-1,2-mannose trimming on the A and C branches of plant N-glycans. MNS1/MNS2-mediated mannose trimming of N-glycans is crucial in modulating glycoprotein abundance to withstand salt stress in plants)
Localisation: Golgi apparatus
Names used: MNS1; MNS2

Liebminger, E.; Huettner, S.; Vavra, U.; Fischl, R.; Schoberer, J.; Grass, J.; Blaukopf, C.; Seifert, G.J.; Altmann, F.; Mach, L.; Strasser, R. Class I alpha-mannosidases are required for N-glycan processing and root development in Arabidopsis thaliana (2009), Plant Cell, 21, 3850-3867 .
Organisms: Arabidopsis thaliana
Protein: MNS2 (Q8H116), MNS1 (Q9C512) (MNS2 (Q8H116): isoform MNS2; MNS1 (Q9C512): isoform MNS1)
Substrates and products: Manalpha(1-2)Manalpha(1-2)Manalpha(1-3)[Manalpha(1-2)Manalpha(1-6)[Manalpha(1-3)]Manalpha(1-6)]Manbeta(1-4)GlcNAcbeta(1-4)GlcNAc + H2O -> Manalpha(1-3)[Manalpha(1-3)[Manalpha(1-6)]Manalpha(1-6)]Manbeta(1-4)GlcNACbeta(1-4)GlcNAc + 3 D-mannose; methyl 2-O-alpha-D-mannopyranosyl-alpha-D-mannopyranoside -> ? + D-mannose; [alpha-D-Man-(1->2)-alpha-D-Man-(1->2)-alpha-D-Man-(1->3)-[alpha-D-Man-(1->3)-[alpha-D-Man-(1->2)-alpha-D-Man-(1->6)]-alpha-D-Man-(1->6)]-beta-D-Man-(1->4)-beta-D-GlcNAc-(1->4)-beta-D-GlcNAc]-N-Asn-[protein] + H2O -> [alpha-D-Man-(1->2)-alpha-D-Man-(1->2)-alpha-D-Man-(1->3)-[alpha-D-Man-(1->3)-[alpha-D-Man-(1->6)]-alpha-D-Man-(1->6)]-beta-D-Man-(1->4)-beta-D-GlcNAc-(1->4)-beta-D-GlcNAc]-N-Asn-[protein] + D-mannose (i.e. isomer 8A1,2,3B1,3)
Inhibitors (-): 1-deoxymannojirimycin; EDTA; kifunensine; not inhibitory: swainsonine; not inhibitory: swainsonine
IC50: 0.00035 mM for kifunensine (37°C, pH 6.0, substrate methyl 2-O-alpha-D-mannopyranosyl-alpha-D-mannopyranoside); 0.00047 mM for kifunensine (37°C, pH 6.0, substrate methyl 2-O-alpha-D-mannopyranosyl-alpha-D-mannopyranoside); 0.03 mM for 1-deoxymannojirimycin (37°C, pH 6.0, substrate methyl 2-O-alpha-D-mannopyranosyl-alpha-D-mannopyranoside); 0.04 mM for 1-deoxymannojirimycin (37°C, pH 6.0, substrate methyl 2-O-alpha-D-mannopyranosyl-alpha-D-mannopyranoside)
Function: physiological function (in isoforms MNS1/MNS2 double mutant, MNS3 single mutant, accumulation of Man8GlcNAc2 is observed. A triple mutant lacking mannosidases MNS1, MNS2, and MNS3, EC 3.2.1.113, reveals the almost exclusive presence of Man9GlcNAc2 glycans. The MNS triple mutants display short, radially swollen roots and altered cell walls. Pharmacological inhibition of class I alpha-mannosidases in wild-type seedlings results in a similar root phenotype); physiological function (mutation results in Man(8)GlcNAc(2) accumulation in the Mns1 single mutant. In the Mns1/Mns2/Mns3 triple mutant, Man(9)GlcNAc(2) glycans are almost exclusively present. The Mns triple mutants display short, radially swollen roots and altered cell walls); physiological function (mutation results in Man(8)GlcNAc(2) accumulation in the Mns2 single mutant. In the Mns1/Mns2/Mns3 triple mutant, Man(9)GlcNAc(2) glycans are almost exclusively present. The Mns triple mutants display short, radially swollen roots and altered cell walls)
Localisation: Golgi apparatus
Cloning: expressed in Nicotiana benthamiana leaf epidermal cells
Names used: At1g51590; At3g21160; MANIa; MANIb; MNS1; MNS2